SynGO synapse annotation of Flot2
Organism: Rattus norvegicus
Type: Gene Ontology causal activity model
Rationale: >10fold-enriched in docked SV fraction (fig. 5) 20/3/2017 Pim - Because enriched in AZ and not in free SV protein is presumably localized to the AZ, and not in co-purifying SVs. -According to uniprot Flot-2 has a lipid anchor justifying the "anchored component of ...." term.. Experimental description: Results: "To isolate docking complexes from **rat brain**, we first prepared synaptosomes and subjected them to limited proteolysis to dissociate pre- and postsynaptic membranes (Figure 1A)."
Gene products: Flot2

Annotated activities:
1. activity of Flot2 [PMID 23622064]
   occurs in: presynaptic active zone membrane (part of glutamatergic synapse (part of brain)) [PMID 23622064]